Regulon: MhqR regulon
Organism: Paenibacillus sp. JDR-2
Source: RegPrecise 3
Regulator type: Transcription factor
Regulation mode: repressor
Size: 4 genes in 1 operons
Method: comparative genomics reconstruction; positions are relative to the first gene's start codon
Biological process: 2-Methylhydroquinone and catechol resistance
Regulator family: MarR
Regulator locus tag: Pjdr2_5975
Regulog: MhqR - Bacillales

Regulated operons:
- mhqR-mhqO-mhqD-ywrF. Sites: TATCTTAAATTAAAGATT at -49 (score 5.1); TATCTTAAAATCAAGATA at -38 (score 5.7). Genes: mhqR (Pjdr2_5975): Transcriptional regulator of thiol stress resistance, MarR family; mhqO (Pjdr2_5974): Lactoylglutathione lyase; mhqD (Pjdr2_5973): Carboxylesterase (EC 3.1.1.1); ywrF (Pjdr2_5972): Flavin reductase domain protein FMN-binding.
